PMT6 (SGD:S000003431)
GO-CAM causal activity model. Organism: Saccharomyces cerevisiae S288C.

Annotated activities:
- PMT6 has dolichyl-phosphate-mannose-protein mannosyltransferase activity [sequence alignment: PMID 8904340]
- PMT6 acts in protein O-linked glycosylation [mutant phenotype: PMID 9184828]
- PMT6 acts in protein O-linked glycosylation via mannose [mutant phenotype: PMID 18182384]
Other statements:
- PMT6 (located in endoplasmic reticulum) [high throughput direct assay: PMID 26928762]